Reaction Scheme for Nitrobenzene (NB) Hydrogenation to Aniline (ANL)
Toward High Selectivity Aniline Synthesis Catalysis at Elevated Temperatures. Clément G.A. Morisse, et al. Ind Eng Chem Res. 2021 Dec 15;60(49):17917-17927. PMC8802303, SF2

Pathway 1 [products: cyclohexylamine (CHA), N-cyclohexylaniline (CHAN), dicyclohexylamine (DICHA)] is highlighted in red, while pathway 2 [products: cyclohexanone (CHO) and cyclohexanol (CHOL)] is highlighted in green. Adapted with permission from ref (). Copyright 2015 Wiley-VCH.
